ORC5 (SGD:S000005205)
GO-CAM causal activity model. Organism: Saccharomyces cerevisiae S288C.

Annotated activities:
- ORC5 has ATP binding [PMID 9038340]
- ORC5 has DNA replication origin binding [PMID 16824194]
- ORC5 acts in silent mating-type cassette heterochromatin formation [PMID 12897051]
- ORC5 acts in pre-replicative complex assembly involved in nuclear cell cycle DNA replication [PMID 16824194]
- ORC5 acts in DNA replication initiation [PMID 16716188]
Other statements:
- ORC5 (part of DNA replication preinitiation complex) [PMID 9554851]
- ORC5 (part of nuclear origin of replication recognition complex) [PMID 9372948]
- ORC5 (part of nuclear pre-replicative complex) [PMID 9335335]